MNXR196244: nogalaviketone lyase (ring-opening)

Reaction: nogalaviketone (MNXM12475) = methyl nogalonate (MNXM1370098)
Mass and charge balanced.
EC numbers: 5.5.1.26 (nogalonic acid methyl ester cyclase)

The same reaction in each source database:
- KEGG R09328 (nogalaviketone lyase (ring-opening); methyl nogalonate cyclase): Methyl nogalonate <=> Nogalaviketone
- MetaCyc RXN-16288: nogalaviketone = methyl nogalonate
- Rhea 44356: nogalaviketone = methyl nogalonate
